A pathway curated in 46 organisms.

Sub-pathway: phosphatidate from CDP-diacylglycerol
Step 1 of 1:
- CDP-diacylglycerol pyrophosphatase (EC 3.6.1.26), 42 proteins: a CDP-1,2-diacyl-sn-glycerol + H2O = a 1,2-diacyl-sn-glycero-3-phosphate + CMP + 2 H(+)
- Probable CDP-diacylglycerol pyrophosphatase (EC 3.6.1.26), 4 proteins: a CDP-1,2-diacyl-sn-glycerol + H2O = a 1,2-diacyl-sn-glycero-3-phosphate + CMP + 2 H(+)

Pathway: CDP-diacylglycerol degradation (phospholipid metabolism).
